Enzyme: 3-phosphoglycerate phosphatase
EC 3.1.3.38
Class: Hydrolases > Acting on ester bonds > Phosphoric-monoester hydrolases
Systematic name: D-glycerate-3-phosphate phosphohydrolase
Also called: D-3-Phosphoglycerate phosphatase; 3-PGA phosphatase

## Reaction
D-glycerate 3-phosphate + H2O = D-glycerate + phosphate

## Reactions in KEGG
3-Phospho-D-glycerate + H2O <=> D-Glycerate + Orthophosphate (R01511)

## Substrates
D-glycerate 3-phosphate; H2O

## Products
D-glycerate; phosphate

## Pathways
Glycine, serine and threonine metabolism (map00260)
Metabolic pathways (map01100)

## Comment
Wide specificity, but 3-phosphoglycerate is the best substrate.

## History
EC 3.1.3.38 created 1976

## References
Randall DD and Tolbert NE. 3-Phosphoglycerate phosphatase in plants. I. Isolation and characterization from sugarcane leaves. J Biol Chem 246:5510-7 (1971) PMID:10970181
